Ro 23-7553
Rattus norvegicus, Comparative Toxicogenomics Database, MeSH C064183

Ro 23-7553 results in decreased expression of:
- Pth (PMID 14646396)
